# References for The Pellicle Polysaccharide Export Porin (PelB) Family (TC 1.B.85)

Marmont, L.S., G.B. Whitfield, J.D. Rich, P. Yip, L.B. Giesbrecht, C.A. Stremick, J.C. Whitney, M.R. Parsek, J.J. Harrison, and P.L. Howell. (2017). PelA and PelB proteins form a modification and secretion complex essential for Pel polysaccharide-dependent biofilm formation in. J. Biol. Chem. 292: 19411-19422.